Mercuric Chloride
Oryctolagus cuniculus, Comparative Toxicogenomics Database, MeSH D008627

Mercuric Chloride results in increased expression of protein:
- HMOX1 (PMID 10544060)

Mercuric Chloride results in increased expression of mRNA:
- JUN (PMID 10544060)

Effects on cell and tissue processes:
- Mercuric Chloride results in increased positive regulation of JNK cascade, in Kidney Cortex (PMID 10544060)
- Mercuric Chloride results in decreased respiratory electron transport chain, in Kidney Tubules, Proximal, Cells, Cultured, Mitochondria (PMID 25926417)
